TNPO3 (Homo sapiens): relations recorded in Comparative Toxicogenomics Database
This database curates links between chemicals and genes. Its gene-to-gene pairs are inferred by rule, often only because both genes are linked to the same chemical, so the cited papers may not show a direct effect.

TNPO3 has its state changed by AQP7 [PMID 11972053, 32406909]; AQP9 [PMID 11972053, 19341753, 32406909]; AS3MT [PMID 28537708, 32406909]; CTSL [PMID 23968587, 32406909]; GSTO1 [PMID 16930657, 32406909]; OGA; PNP [PMID 12928150, 19248796, 32406909]; SLCO1B1 [PMID 16479312, 32406909].
TNPO3 is affected by 2,3,7,8-tetrachlorodibenzodioxine [PMID 22574217]; 2,4,6-tribromophenol [PMID 31675489]; 2,4-dibromophenyl 2,4,6-tribromophenyl ether [PMID 31675489]; acrylamide [PMID 32763439]; arsenite(3-) [PMID 32406909]; bisphenol A [PMID 25047013, 25181051, 30816183, 32528016, 34947998, 37567409]; cadmium atom [PMID 35301059]; cyclosporin A [PMID 25562108]; doxorubicin [PMID 29803840]; enzyme inhibitor [PMID 23301498]; ivermectin [PMID 32959892]; lead(0) [PMID 19921347]; ozone [PMID 35430440]; ribonucleotide; sodium arsenite [PMID 30528433]; testosterone enanthate [PMID 17440010]; valproic acid [PMID 19101580]; zoledronic acid [PMID 20977926].
TNPO3 is in a complex with G3BP1.